Pathway: heme O biosynthesis
Organism: Natronomonas pharaonis (strain ATCC 35678 / DSM 2160 / CIP 103997 / JCM 8858 / NBRC 14720 / NCIMB 2260 / Gabara) (Halobacterium pharaonis)

Class: Porphyrin-containing compound metabolism

Sub-pathway: heme O from protoheme
Step 1 of 1: Protoheme IX farnesyltransferase 1, gene ctaB1 (NP_2446A), UniProt Q3IRC9, EC 2.5.1.141
  heme b + (2E,6E)-farnesyl diphosphate + H2O = Fe(II)-heme o + diphosphate [RHEA:28070]
  Location: Cell membrane; Multi-pass membrane protein
Step 1 of 1: Protoheme IX farnesyltransferase 2, gene ctaB2 (NP_4288A), UniProt Q3INR7, EC 2.5.1.141
  heme b + (2E,6E)-farnesyl diphosphate + H2O = Fe(II)-heme o + diphosphate [RHEA:28070]
  Location: Cell membrane; Multi-pass membrane protein
  Function: Converts heme B (protoheme IX) to heme O by substitution of the vinyl group on carbon 2 of heme B porphyrin ring with a hydroxyethyl farnesyl side group.
